Histone deacetylase 1 (HDAC1) (Histone deacetylase 1, HDAC1, UniProt Q13547)

Organism: Homo sapiens
EC: 3.5.1.98

Function:
Responsible for the deacetylation of lysine residues on the N-terminal part of the core histones (H2A, H2B, H3 and H4). Histone deacetylation gives a tag for epigenetic repression and plays an important role in transcriptional regulation, cell cycle progression and developmental events. Histone deacetylases act via the formation of large multiprotein complexes. Deacetylates SP proteins, SP1 and SP3, and regulates their function. Component of the BRG1-RB1-HDAC1 complex, which negatively regulates the CREST-mediated transcription in resting neurons. Upon calcium stimulation, HDAC1 is released from the complex and CREBBP is recruited, which facilitates transcriptional activation. Deacetylates TSHZ3 and regulates its transcriptional repressor activity. Deacetylates 'Lys-310' in RELA and thereby inhibits the transcriptional activity of NF-kappa-B. Deacetylates NR1D2 and abrogates the effect of KAT5-mediated relieving of NR1D2 transcription repression activity. Component of a RCOR/GFI/KDM1A/HDAC complex that suppresses, via histone deacetylase (HDAC) recruitment, a number of genes implicated in multilineage blood cell development. Involved in CIART-mediated transcriptional repression of the circadian transcriptional activator: CLOCK-ARNTL/BMAL1 heterodimer. Required for the transcriptional repression of circadian target genes, such as PER1, mediated by the large PER complex or CRY1 through histone deacetylation.

Reactions it takes part in:
Histone deacetylase 1 (HDAC1) => CTBP1+CREBBP+HNF1A+TLE1 complex